Pathway figure: Coordinating Growth and Review Maturation — Insights from Drosophila
Paper: Coordinating Growth and Review Maturation — Insights from Drosophila. Jason M. Tennessen, et al. Curr Biol. ;21(18):R750-R757. PMC4353487, F2

Caption: Pre-critical weight larval growth is regulated by nutrient-dependent signals that emanate from the fat body. Ingested amino acids are sensed by fat body cells and activate TOR kinase, which promotes the release of an unknown factor that stimulates DILP2 secretion from the insulin-producing cells (IPCs). DILP2, in turn, promotes growth and development in peripheral tissues by binding to the insulin receptor (dInR) and activating the insulin signaling pathway. Additionally, the fat body releasesd ALS and Imp-L2, which form a stable complex with DILP2 and dampen insulin signaling.
